Reaction: NADH + 5beta-dihydrotestosterone + H(+) = 5beta-androstane-3alpha,17beta-diol + NAD(+)
Mass and charge balanced.
Compounds:
- NADH (MNXM10; chebi:57945), C21H27N7O14P2, charge -2, SMILES NC(=O)C1=CN([C@@H]2O[C@H](COP(=O)([O-])OP(=O)([O-])OC[C@H]3O[C@@H](N4C=NC5=C4N=CN=C5N)[C@H](O)[C@@H]3O)[C@@H](O)[C@H]2O)C=CC1
- 5beta-dihydrotestosterone (MNXM162808; chebi:2150), C19H30O2, charge 0, SMILES C[C@]12CCC(=O)C[C@H]1CC[C@@H]1[C@@H]2CC[C@]2(C)[C@@H](O)CC[C@@H]12
- H(+) (MNXM1; mnx:PROTON), H, charge 1, SMILES [H+]
- 5beta-androstane-3alpha,17beta-diol (MNXM1107823; chebi:36714), C19H32O2, charge 0, SMILES C[C@]12CC[C@@H](O)C[C@H]1CC[C@@H]1[C@@H]2CC[C@]2(C)[C@@H](O)CC[C@@H]12
- NAD(+) (MNXM8; chebi:57540), C21H26N7O14P2, charge -1, SMILES NC(=O)C1=CC=C[N+]([C@@H]2O[C@H](COP(=O)([O-])OP(=O)([O-])OC[C@H]3O[C@@H](N4C=NC5=C4N=CN=C5N)[C@H](O)[C@@H]3O)[C@@H](O)[C@H]2O)=C1

The same reaction in each source database:
- SABIO-RK: NADH + H+ + 5beta-Androstane-17beta-ol-3-one = NAD+ + 5beta-Androstane-3alpha,17beta-diol

Names: carbonyl reductase (NADPH); 3alpha-hydroxysteroid 3-dehydrogenase (Si-specific)
EC numbers: 1.1.1.184 (carbonyl reductase (NADPH)); 1.1.1.50 (3alpha-hydroxysteroid 3-dehydrogenase (Si-specific))
Source identifiers: SABIO-RK 7913
MetaNetX MNXR133543
